rotenoid biosynthesis I

10 reactions in ModelSEED biochemistry, ordered through shared intermediates.

1. RXN-9059.c (rxn25336): rot-2'-enonate => 4'-hydroxy-rot-2'-enonate
2. RXN-9063.c (rxn25340): 4'-hydroxy-rot-2'-enonate => 2 H+ + 3'-hydroxyrotenone
3. RXN-9060.c (rxn25337): rot-2'-enonate => 5'-hydroxy-rot-2'-enonate
4. RXN-9064.c (rxn25341): 5'-hydroxy-rot-2'-enonate => 2 H+ + 3'-hydroxyrotenone
5. RXN-9061.c (rxn25338): rot-2'-enonate => 2 H+ + Rotenone
6. RXN-9062.c (rxn25339): Rotenone => 3'-hydroxyrotenone
7. unnamed reaction (rxn43668): H+ + Acceptor + rot-2'-enonate <=> Rotenone + Donor-H2
8. unnamed reaction (rxn45513): O2 + Rotenone + Donor-H2 <=> H2O + Acceptor + 3'-hydroxyrotenone
9. unnamed reaction (rxn41601): H+ + Acceptor + 5'-hydroxy-rot-2'-enonate <=> 3'-hydroxyrotenone + Donor-H2
10. unnamed reaction (rxn43850): H+ + Acceptor + 4'-hydroxy-rot-2'-enonate <=> 3'-hydroxyrotenone + Donor-H2

Classes: Rotenoid Biosynthesis; Isoflavonoid Biosynthesis; Flavonoid Biosynthesis; Phenylpropanoid Derivative Biosynthesis; Secondary Metabolite Biosynthesis